MNXR172574: reaction in the MetaNetX namespace

Reaction: formycin B [side 1] = formycin B [side 2]
Mass and charge balanced. Transport between compartments.

The same reaction in each source database:
- SABIO-RK 14744: Formycin B [inside] <=> Formycin B [outside]
